Pathway figure: Mechanism of Hedgehog pathway activation
Paper: Targeting GLI Transcription Factors in Cancer. Miroslava Didiasova, et al. Molecules. 2018 May;23(5):1003. PMC6100584, Figure 1
Possible Homo sapiens genes, matched automatically to the figure's text: SMO, PTCH1, SHH, GSK3B, SUFU, MYC

Caption: Mechanism of Hedgehog pathway activation. In the absence of the Hh ligand (left panel), PTCH1, which is found in the primary cilium, binds to SMO and prevents its transclocation into the cilium. This leads to the sequestration of GLIs in the cytoplasm, their association with the negative regulator SUFU, phosphorylation by GSK3β/PKA/CK1 kinases, and subsequent cleavage into repressor forms (GLIR). In the presence of the Hh ligand (right panel), SMO inhibition by PTCH1 is relieved, and SMO translocates to the primary cilium and prevents GLI2 and GLI3 cleavage. GLI proteins dissociate from SUFU, are phosphorylated by PKC, and converted into their active forms (GLIA), which then translocate to the nucleus and induce target genes expression. (Hh; hedgehog, PTCH1; Patched 1, SMO; Smoothened, GLI; gliomaassociated oncogene, GSK3β; glycogen synthase kinase 3β; PKA; protein kinase A, CK1; casein kinase 1, SUFU; Supressor of Fused, PKC; protein kinase C).
